CASR-RAMP1 complex
Homo sapiens, CORUM

The calcium-sensing receptor (CaSR) is a class III G-protein-coupled receptor (GPCR) that responds to changes in extracellular calcium concentration and plays a crucial role in calcium homeostasis. Delivery of the GPCR to the cell surface is dependent on receptor-activity-modifying proteins (RAMPs). RAMP expression promotes the forward trafficking of the GPCR from the ER to the Golgi apparatus and results in mature CaSR glycosylation, which is not observed in RAMP-deficient cells (PMID: 16188935).

Functions: intracellular protein transport; G protein-coupled receptor signaling pathway; calcium ion homeostasis
Cell line: COS7 cells
Purification: coimmunoprecipitation
Reference: PMID 16188935

Subunits (2):
- CASR (calcium sensing receptor): Extracellular calcium-sensing receptor
- RAMP1 (receptor activity modifying protein 1): Receptor activity-modifying protein 1
